Curated chemical-gene interactions, Comparative Toxicogenomics Database (part 8 of 18)
Organism: Homo sapiens

- the compound results in decreased expression of and results in decreased secretion of IFNG protein (PMID 29959987)
- IGF1R protein results in decreased susceptibility to the compound (PMID 25980584)
- [the compound results in increased expression of IGF2BP1 protein] which binds to and results in increased stability of KCNQ1OT1 mRNA (PMID 34648132)
- IGFBP4 mRNA affects the susceptibility to [Paclitaxel co-treated with Fluorouracil co-treated with the compound co-treated with Cyclophosphamide] (PMID 16896004)
- IGFBP7 protein affects the susceptibility to the compound (PMID 16217747)
- IKBKB gene mutant form inhibits the reaction [the compound results in increased degradation of NFKBIA protein] (PMID 15899819)
- Simvastatin promotes the reaction [the compound results in increased phosphorylation of IKBKB protein] (PMID 18463201)
- IKBKG protein affects the reaction [the compound results in increased phosphorylation of RELA protein] (PMID 32024692)
- IKBKG protein affects the susceptibility to the compound (PMID 17890907)
- the compound results in decreased expression of and results in decreased secretion of IL10 protein (PMID 29959987)
- IL1A protein promotes the reaction [the compound results in increased expression of SOD1 protein] (PMID 8317554)
- IL1A protein promotes the reaction [the compound results in increased expression of SOD2 protein] (PMID 8317554)
- IL1B protein affects the susceptibility to the compound (PMID 16217747)
- IL1B protein promotes the reaction [the compound results in increased expression of SOD1 protein] (PMID 8317554)
- IL1B protein promotes the reaction [the compound results in increased expression of SOD2 protein] (PMID 8317554)
- [the compound co-treated with Cyclophosphamide] affects the expression of ILF3 mRNA (PMID 16322899)
- INHBA protein affects the susceptibility to the compound (PMID 16217747)
- [the compound co-treated with Cyclophosphamide] affects the expression of IRS1 mRNA (PMID 16322899)
- ITGA1 mRNA results in increased susceptibility to the compound (PMID 25199881)
- ITGB1BP3 mRNA results in decreased susceptibility to the compound (PMID 25199881)
- [Disulfiram co-treated with cupric chloride co-treated with the compound] results in increased expression of and results in increased phosphorylation of JUN protein (PMID 21911303)
- the compound promotes the reaction [TP53 protein binds to JUN protein] (PMID 19351845)
- JUN protein affects the susceptibility to the compound (PMID 18645001)
- pyrazolanthrone inhibits the reaction [[Disulfiram co-treated with Copper co-treated with the compound] results in increased phosphorylation of and results in increased expression of JUN protein] (PMID 21911303)
- KANK1 protein affects the susceptibility to the compound (PMID 16217747)
- KAZN protein affects the susceptibility to the compound (PMID 16217747)
- KCNA5 protein results in increased susceptibility to the compound (PMID 17428690)
- Erythromycin affects the reaction [KCNH2 protein results in decreased susceptibility to the compound] (PMID 16086867)
- KCNH2 protein results in decreased susceptibility to the compound (PMID 16086867)
- [the compound results in decreased expression of MIR7-1 mRNA] which results in increased expression of KCNQ1OT1 mRNA (PMID 34648132)
- the compound results in increased methylation of and results in increased stability of KCNQ1OT1 mRNA (PMID 34648132)
- [the compound results in increased methylation of and results in increased stability of KCNQ1OT1 mRNA] which results in decreased expression of MIR106A mRNA (PMID 34648132)
- [the compound results in increased methylation of and results in increased stability of KCNQ1OT1 mRNA] which results in decreased expression of MIR7-1 mRNA (PMID 34648132)
- [[the compound results in increased methylation of and results in increased stability of KCNQ1OT1 mRNA] which results in decreased expression of MIR7-1 mRNA] which results in increased expression of TFRC mRNA (PMID 34648132)
- [[the compound results in increased methylation of and results in increased stability of KCNQ1OT1 mRNA] which results in decreased expression of MIR7-1 mRNA] which results in increased expression of TFRC protein (PMID 34648132)
- KCNQ1OT1 mRNA promotes the reaction [the compound results in increased abundance of Lipid Peroxides] (PMID 34648132)
- KCNQ1OT1 mRNA promotes the reaction [the compound results in increased expression of TFRC mRNA] (PMID 34648132)
- KCNQ1OT1 mRNA promotes the reaction [the compound results in increased expression of TFRC protein] (PMID 34648132)
- METTL14 protein promotes the reaction [the compound results in increased methylation of and results in increased stability of KCNQ1OT1 mRNA] (PMID 34648132)
- METTL14 protein promotes the reaction [[the compound results in increased methylation of and results in increased stability of KCNQ1OT1 mRNA] which results in decreased expression of MIR7-1 mRNA] (PMID 34648132)
- METTL14 protein promotes the reaction [[[the compound results in increased methylation of and results in increased stability of KCNQ1OT1 mRNA] which results in decreased expression of MIR7-1 mRNA] which results in increased expression of TFRC mRNA] (PMID 34648132)
- METTL14 protein promotes the reaction [[[the compound results in increased methylation of and results in increased stability of KCNQ1OT1 mRNA] which results in decreased expression of MIR7-1 mRNA] which results in increased expression of TFRC protein] (PMID 34648132)
- KDM4B mRNA affects the susceptibility to [Paclitaxel co-treated with Fluorouracil co-treated with the compound co-treated with Cyclophosphamide] (PMID 16896004)
- the compound inhibits the reaction [KDM8 protein binds to RRM2B promoter] (PMID 26025680)
- the compound inhibits the reaction [TP53 protein binds to KDM8 protein] (PMID 26025680)
- KDM8 protein affects the reaction [the compound results in increased expression of RRM2B protein] (PMID 26025680)
- KDSR mRNA results in increased susceptibility to the compound (PMID 16322897)
- KEAP1 mRNA results in increased susceptibility to the compound (PMID 26708503)
- KEAP1 protein results in decreased export of and results in increased susceptibility to the compound (PMID 25841332)
- KEAP1 protein results in decreased susceptibility to the compound (PMID 22684020)
- KHSRP protein results in decreased susceptibility to the compound (PMID 24675091)
- KIAA1549L protein affects the susceptibility to the compound (PMID 16217747)
- KIF15 protein affects the susceptibility to the compound (PMID 16217747)
- KIF1B protein affects the susceptibility to the compound (PMID 16217747)
- KIF20A protein affects the susceptibility to the compound (PMID 16217747)
- KIF23 protein affects the susceptibility to the compound (PMID 16217747)
- KIF23 protein results in decreased susceptibility to the compound (PMID 34933054)
- KIF3A mRNA affects the susceptibility to [Paclitaxel co-treated with Fluorouracil co-treated with the compound co-treated with Cyclophosphamide] (PMID 16896004)
- KIF4A protein affects the susceptibility to the compound (PMID 16217747)
- the compound promotes the reaction [KLF5 protein affects the phosphorylation of MAPK8 protein] (PMID 32173973)
- KLF5 protein affects the reaction [the compound results in decreased phosphorylation of MAPK8 protein] (PMID 32173973)
- KLF5 protein affects the susceptibility to the compound (PMID 16217747, 32173973)
- KMT2A gene mutant form results in decreased susceptibility to the compound (PMID 14712291)
- KMT2A mRNA results in decreased susceptibility to the compound (PMID 16322897)
- KRT18 protein affects the susceptibility to the compound (PMID 16928833)
- KRT23 mRNA results in increased susceptibility to the compound (PMID 25199881)
- LAMA2 mRNA results in increased susceptibility to the compound (PMID 25199881)
- 3-methyladenine inhibits the reaction [the compound results in decreased expression of LAMP1 protein] (PMID 31226464)
- PQQ Cofactor inhibits the reaction [the compound results in decreased expression of LAMP1 protein] (PMID 31226464)
- 3-methyladenine inhibits the reaction [the compound results in decreased expression of LAMP2 protein] (PMID 31226464)
- PQQ Cofactor inhibits the reaction [the compound results in decreased expression of LAMP2 protein] (PMID 31226464)
- Metformin inhibits the reaction [the compound results in increased secretion of LDHA protein] (PMID 38364893)
- LGALS3 mRNA results in decreased susceptibility to the compound (PMID 16322897)
- [TP53 protein affects the susceptibility to the compound] which affects the expression of LIG1 mRNA (PMID 36634904)
- LIMA1 mRNA affects the susceptibility to the compound (PMID 16044152)
- LINC-ROR affects the susceptibility to the compound (PMID 36576707)
- LINC-ROR results in decreased susceptibility to the compound (PMID 36576707)
- [VRK1 protein affects the susceptibility to the compound] which affects the phosphorylation of LMNA protein (PMID 38367682)
- LMNB1 protein affects the susceptibility to the compound (PMID 16217747)
- LOX protein affects the susceptibility to the compound (PMID 16217747)
- LPAR1 protein affects the susceptibility to the compound (PMID 16217747)
- LPCAT1 protein affects the susceptibility to the compound (PMID 16217747)
- LSM7 protein affects the susceptibility to the compound (PMID 16217747)
- LTBP2 protein affects the susceptibility to the compound (PMID 16217747)
- LUM mRNA results in decreased susceptibility to the compound (PMID 25199881)
- MACROH2A1 protein affects the susceptibility to the compound (PMID 16217747)
- MAD2L1 protein affects the susceptibility to the compound (PMID 16217747)
- [the compound co-treated with Resveratrol] results in decreased expression of MAP1LC3A mRNA (PMID 26969377)
- [the compound co-treated with Resveratrol] results in increased lipidation of MAP1LC3B protein (PMID 26969377)
- the compound inhibits the reaction [Carbonyl Cyanide m-Chlorophenyl Hydrazone results in increased lipidation of MAP1LC3B protein] (PMID 39442788)
- NORAD promotes the reaction [the compound results in increased expression of MAP1LC3B protein] (PMID 37406984)
- [2-(2-amino-3-methoxyphenyl)-4H-1-benzopyran-4-one results in decreased activity of MAP2K1 protein] affects the reaction [SOD2 protein results in decreased susceptibility to the compound] (PMID 18594523)
- MAP2K4 protein results in decreased susceptibility to the compound (PMID 14701702)
- Protein Kinase Inhibitors inhibits the reaction [the compound results in increased expression of MAP3K20 protein] (PMID 29105997)
- MAP3K8 mRNA results in decreased susceptibility to the compound (PMID 16322897)
- 2-(2-amino-3-methoxyphenyl)-4H-1-benzopyran-4-one inhibits the reaction [the compound results in increased phosphorylation of and results in increased activity of MAPK1 protein] (PMID 17526808)
- Acetaminophen inhibits the reaction [the compound results in increased phosphorylation of and results in increased activity of MAPK1 protein] (PMID 17526808)
- the compound affects the phosphorylation of and affects the activity of MAPK1 protein (PMID 18468633)
- [the compound co-treated with dimethyl sulfone] results in increased phosphorylation of MAPK1 protein (PMID 32562081)
- the compound results in increased phosphorylation of and results in increased activity of MAPK1 protein (PMID 14610070, 17526808)
- epigallocatechin gallate affects the reaction [the compound affects the expression of MAPK1 protein] (PMID 35218280)
- lercanidipine inhibits the reaction [the compound results in increased phosphorylation of MAPK1 protein] (PMID 33771646)
- MAPK1 inhibits the reaction [the compound results in decreased expression of TXNIP mRNA] (PMID 24885895)
- MAPK1 promotes the reaction [the compound results in increased expression of NLRP3 mRNA] (PMID 24885895)
- pyrrolidine dithiocarbamic acid inhibits the reaction [the compound results in increased phosphorylation of MAPK1 protein] (PMID 15557793)
- SOD2 protein affects the reaction [the compound results in increased phosphorylation of MAPK1 protein] (PMID 18594523)
- tanshinone affects the reaction [the compound results in decreased phosphorylation of MAPK1 protein] (PMID 39267350)
- Tetradecanoylphorbol Acetate promotes the reaction [the compound results in increased phosphorylation of and results in increased activity of MAPK1 protein] (PMID 14610070)
- U 0126 inhibits the reaction [the compound results in increased phosphorylation of MAPK1 protein] (PMID 15557793, 18468633)
- [TP53 protein affects the susceptibility to the compound] which affects the expression of MAPK12 mRNA (PMID 36634904)
- [the compound co-treated with Cyclophosphamide] affects the expression of MAPK14 mRNA (PMID 16322899)
- the compound results in increased phosphorylation of and results in increased activity of MAPK14 protein (PMID 15494689, 16843435)
- 2-(2-amino-3-methoxyphenyl)-4H-1-benzopyran-4-one inhibits the reaction [the compound results in increased phosphorylation of and results in increased activity of MAPK3 protein] (PMID 17526808)
- Acetaminophen inhibits the reaction [the compound results in increased phosphorylation of and results in increased activity of MAPK3 protein] (PMID 17526808)
- the compound affects the phosphorylation of and affects the activity of MAPK3 protein (PMID 18468633)
- [the compound co-treated with dimethyl sulfone] results in increased phosphorylation of MAPK3 protein (PMID 32562081)
- the compound results in increased phosphorylation of and results in increased activity of MAPK3 protein (PMID 14610070, 17526808)
- epigallocatechin gallate affects the reaction [the compound affects the expression of MAPK3 protein] (PMID 35218280)
- lercanidipine inhibits the reaction [the compound results in increased phosphorylation of MAPK3 protein] (PMID 33771646)
- MAPK3 protein affects the susceptibility to the compound (PMID 16928833)
- pyrrolidine dithiocarbamic acid inhibits the reaction [the compound results in increased phosphorylation of MAPK3 protein] (PMID 15557793)
- [Quercetin co-treated with the compound] results in increased phosphorylation of MAPK3 protein (PMID 16059641)
- SOD2 protein affects the reaction [the compound results in increased phosphorylation of MAPK3 protein] (PMID 18594523)
- tanshinone affects the reaction [the compound results in decreased phosphorylation of MAPK3 protein] (PMID 39267350)
- Tetradecanoylphorbol Acetate promotes the reaction [the compound results in increased phosphorylation of and results in increased activity of MAPK3 protein] (PMID 14610070)
- U 0126 inhibits the reaction [the compound results in increased phosphorylation of MAPK3 protein] (PMID 15557793, 18468633)
- 2-(2'-(5-ethyl-3,4-diphenyl-1H-pyrazol-1-yl)biphenyl-3-yloxy)acetic acid inhibits the reaction [the compound results in increased phosphorylation of MAPK8 protein] (PMID 39922518)
- benzoylcarbonyl-valyl-aspartyl-valyl-alanyl-aspartyl-fluoromethyl ketone inhibits the reaction [the compound results in increased phosphorylation of MAPK8 protein] (PMID 15917298)
- [DLJ14 compound co-treated with the compound] results in increased phosphorylation of MAPK8 protein (PMID 21402141)
- [the compound co-treated with 2,5,7,8-tetramethyl-2R-(4R,8R,12-trimethyltridecyl)chroman-6-yloxy acetic acid] results in increased phosphorylation of MAPK8 protein (PMID 21214929)
- [the compound co-treated with cordycepin] results in decreased expression of MAPK8 protein (PMID 35186504)
- [the compound co-treated with Phellinus linteus extract] results in increased expression of and results in increased phosphorylation of and results in increased activity of MAPK8 protein (PMID 16868541)
- the compound results in increased phosphorylation of and results in increased activity of MAPK8 protein (PMID 15494689)
- Loperamide promotes the reaction [the compound results in decreased expression of MAPK8 mRNA] (PMID 34719826)
- MAPK8 protein results in increased susceptibility to the compound (PMID 15917298)
- rottlerin inhibits the reaction [the compound results in increased phosphorylation of MAPK8 protein] (PMID 15917298)
- 4-(4-fluorophenyl)-2-(4-hydroxyphenyl)-5-(4-pyridyl)imidazole inhibits the reaction [the compound results in increased phosphorylation of MAPK9 protein] (PMID 15557793)
- [the compound co-treated with 2,5,7,8-tetramethyl-2R-(4R,8R,12-trimethyltridecyl)chroman-6-yloxy acetic acid] results in increased phosphorylation of MAPK9 protein (PMID 21214929)
- the compound results in increased phosphorylation of and results in increased activity of MAPK9 protein (PMID 15494689)
- pyrrolidine dithiocarbamic acid inhibits the reaction [the compound results in increased phosphorylation of MAPK9 protein] (PMID 15557793)
- RBL2 protein inhibits the reaction [the compound results in increased phosphorylation of MAPK9 protein] (PMID 15585644)
- MAPT mRNA affects the susceptibility to [Paclitaxel co-treated with Fluorouracil co-treated with the compound co-treated with Cyclophosphamide] (PMID 16896004)
- MATN2 mRNA results in decreased susceptibility to the compound (PMID 25199881)
- MCAM protein results in decreased susceptibility to the compound (PMID 22952755)
- [2-(4-morpholinyl)-8-phenyl-4H-1-benzopyran-4-one co-treated with the compound] results in decreased expression of MCL1 protein (PMID 20856197)
- MCL1 protein results in decreased susceptibility to the compound (PMID 20856197)
- MCL1 protein results in decreased susceptibility to [the compound co-treated with PI103] (PMID 20856197)
- [PI103 co-treated with the compound] results in decreased expression of MCL1 protein (PMID 20856197)
- Wortmannin promotes the reaction [the compound results in decreased expression of MCL1 protein] (PMID 17935137)
- [VRK1 protein affects the susceptibility to the compound] which affects the phosphorylation of MCM3 protein (PMID 38367682)
- [TP53 protein affects the susceptibility to the compound] which affects the expression of MCPH1 mRNA (PMID 36634904)
- [TP53 protein affects the susceptibility to the compound] which affects the expression of MDC1 mRNA (PMID 36634904)
- MDH2 mRNA results in decreased susceptibility to the compound (PMID 16322897)
- MDK mRNA results in decreased susceptibility to the compound (PMID 16322897)
- the compound inhibits the reaction [TP53 protein binds to MDM2 protein] (PMID 19351845)
- the compound results in increased activity of and results in increased expression of MDM2 protein (PMID 21624110)
- MDM2 protein results in decreased susceptibility to the compound (PMID 26317544)
- nutlin 3 promotes the reaction [the compound results in increased activity of and results in increased expression of MDM2 protein] (PMID 21624110)
- SETD7 mutant form promotes the reaction [the compound results in increased expression of MDM2 mRNA] (PMID 26317544)
- SETD7 mutant form promotes the reaction [the compound results in increased expression of MDM2 protein] (PMID 26317544)
- TP53 affects the reaction [the compound results in increased activity of and results in increased expression of MDM2 protein] (PMID 21624110)
- TP53 affects the reaction [nutlin 3 promotes the reaction [the compound results in increased activity of and results in increased expression of MDM2 protein]] (PMID 21624110)
- Wortmannin promotes the reaction [the compound results in increased phosphorylation of MDM2 protein] (PMID 17935137)
- MED13L mRNA affects the susceptibility to [Paclitaxel co-treated with Fluorouracil co-treated with the compound co-treated with Cyclophosphamide] (PMID 16896004)
- MELK mRNA affects the susceptibility to [Paclitaxel co-treated with Fluorouracil co-treated with the compound co-treated with Cyclophosphamide] (PMID 16896004)
- MEST protein affects the susceptibility to the compound (PMID 16217747)
- METRN mRNA affects the susceptibility to [Paclitaxel co-treated with Fluorouracil co-treated with the compound co-treated with Cyclophosphamide] (PMID 16896004)
- [the compound results in decreased expression of MIR7-1 mRNA] which results in increased expression of METTL14 mRNA (PMID 34648132)
- [the compound results in decreased expression of MIR7-1 mRNA] which results in increased expression of METTL14 protein (PMID 34648132)
- METTL14 protein promotes the reaction [the compound results in increased abundance of Lipid Peroxides] (PMID 34648132)
- NORAD promotes the reaction [the compound results in increased expression of MFF protein] (PMID 37406984)
- PUM2 protein inhibits the reaction [the compound results in increased expression of MFF protein] (PMID 37406984)
- MGMT promoter modified form results in decreased susceptibility to the compound (PMID 16356834)
- MICAL2 protein affects the susceptibility to the compound (PMID 16217747)
- the compound promotes the reaction [hydroquinone results in increased expression of MIR155 mRNA] (PMID 30448557)
- MIR520B mRNA results in increased susceptibility to the compound (PMID 29191453)
- [the compound results in decreased expression of MIR7-1 mRNA] which results in increased expression of TFRC mRNA (PMID 34648132)
- [the compound results in decreased expression of MIR7-1 mRNA] which results in increased expression of TFRC protein (PMID 34648132)
- MIR7-1 mRNA inhibits the reaction [the compound results in increased abundance of Lipid Peroxides] (PMID 34648132)
- TFRC protein inhibits the reaction [MIR7-1 mRNA inhibits the reaction [the compound results in increased abundance of Lipid Peroxides]] (PMID 34648132)
- MIR760 mRNA results in increased susceptibility to the compound (PMID 29968951)
- TDRG1 affects the reaction [the compound results in decreased expression of MIR873] (PMID 35524977)
- the compound promotes the reaction [palbociclib results in decreased expression of MKI67 protein] (PMID 22751436)
- [Zoledronic Acid co-treated with the compound] results in decreased expression of MKI67 protein (PMID 18695136)
- [Estradiol results in increased expression of MLH1 mRNA] which results in increased susceptibility to the compound (PMID 28323900)
- [VRK1 protein affects the susceptibility to the compound] which affects the phosphorylation of MLH1 protein (PMID 38367682)
- MME protein affects the susceptibility to the compound (PMID 16217747)
- MMP1 protein affects the susceptibility to the compound (PMID 16217747)
- MMP1 protein results in decreased susceptibility to the compound (PMID 11313874)
- [the compound co-treated with Melatonin] results in decreased expression of MMP2 protein (PMID 33507000)
- [the compound co-treated with tanshinone] affects the expression of MMP2 protein (PMID 32886829)
- the compound promotes the reaction [Melatonin results in decreased expression of MMP2 mRNA] (PMID 33507000)
- MMP2 affects the susceptibility to the compound (PMID 16458935)
- tanshinone affects the reaction [the compound results in decreased expression of MMP2 protein] (PMID 39267350)
- WAY-262611 affects the reaction [[the compound co-treated with tanshinone] affects the expression of MMP2 protein] (PMID 32886829)
- [the compound co-treated with cordycepin] results in decreased expression of MMP9 protein (PMID 35186504)
- [the compound co-treated with tanshinone] affects the expression of MMP9 protein (PMID 32886829)
- the compound promotes the reaction [Melatonin results in decreased expression of MMP9 mRNA] (PMID 33507000)
- the compound promotes the reaction [Melatonin results in decreased expression of MMP9 protein] (PMID 33507000)
- epigallocatechin gallate affects the reaction [the compound affects the activity of MMP9 protein] (PMID 35218280)
- WAY-262611 affects the reaction [[the compound co-treated with tanshinone] affects the expression of MMP9 protein] (PMID 32886829)
- MOK protein affects the susceptibility to the compound (PMID 16217747)
- [VRK1 protein affects the susceptibility to the compound] which affects the phosphorylation of MORC2 protein (PMID 38367682)
- [TP53 protein affects the susceptibility to the compound] which affects the expression of MPG mRNA (PMID 36634904)
- [Estradiol results in increased expression of MSH2 mRNA] which results in increased susceptibility to the compound (PMID 28323900)
- [TP53 protein affects the susceptibility to the compound] which affects the expression of MSH3 mRNA (PMID 36634904)
- MT1E protein affects the susceptibility to the compound (PMID 16217747)
- [the compound co-treated with pluronic block copolymer p85] results in increased expression of MT1G mRNA (PMID 16579640)
- [the compound co-treated with pluronic block copolymer p85] results in increased expression of MT1L mRNA (PMID 16579640)
- [the compound co-treated with pluronic block copolymer p85] results in increased expression of MT2A mRNA (PMID 16579640)
- MT2A protein results in decreased susceptibility to the compound (PMID 11309296)
- [XAF1 protein results in increased susceptibility to the compound] which results in decreased expression of MT2A protein (PMID 28507149)
- 2-(4-morpholinyl)-8-phenyl-4H-1-benzopyran-4-one inhibits the reaction [MT3 protein results in decreased susceptibility to the compound] (PMID 19767621)
- MT3 protein results in decreased susceptibility to the compound (PMID 19767621)
- Loperamide promotes the reaction [the compound results in decreased expression of MTOR mRNA] (PMID 34719826)
- MTR mRNA results in decreased susceptibility to the compound (PMID 16322897)
- MTSS1 mRNA affects the susceptibility to the compound (PMID 16243817)
- MVP protein affects the susceptibility to the compound (PMID 17575109)
- [VRK1 protein affects the susceptibility to the compound] which affects the phosphorylation of MYBBP1A protein (PMID 38367682)
- [Curcumin co-treated with the compound] affects the expression of MYC mRNA (PMID 15911101)
- [the compound co-treated with cordycepin] results in decreased expression of MYC protein (PMID 35186504)
- [the compound co-treated with tanshinone] affects the expression of MYC protein (PMID 32886829)
- MYC protein affects the susceptibility to the compound (PMID 18802399)
- MYC protein results in increased susceptibility to the compound (PMID 21324178)
- tanshinone affects the reaction [the compound results in decreased expression of MYC protein] (PMID 39267350)
- WAY-262611 affects the reaction [[the compound co-treated with tanshinone] affects the expression of MYC protein] (PMID 32886829)
- MYCBP protein affects the susceptibility to the compound (PMID 16217747)
- MYCN protein results in decreased susceptibility to the compound (PMID 10348353)
- [Curcumin co-treated with the compound] affects the expression of NAIP mRNA (PMID 15911101)
- [the compound co-treated with Cyclophosphamide] affects the expression of NAIP mRNA (PMID 16322899)
- NAIP protein results in decreased susceptibility to the compound (PMID 11911975)
- [TP53 protein affects the susceptibility to the compound] which affects the expression of NBN mRNA (PMID 36634904)
- [VRK1 protein affects the susceptibility to the compound] which affects the phosphorylation of NBN protein (PMID 38367682)
- NCAPG protein affects the susceptibility to the compound (PMID 16217747)
- the compound inhibits the reaction [Chenodeoxycholic Acid promotes the reaction [NCOA2 protein modified form binds to NR1H4 protein]] (PMID 27773686)
- the compound inhibits the reaction [Chenodeoxycholic Acid promotes the reaction [NR1H4 protein affects the localization of NCOA2 protein]] (PMID 25257666)
- ND6 gene mutant form results in decreased susceptibility to the compound (PMID 15248896)
- NDC80 protein affects the susceptibility to the compound (PMID 16217747)
- NDUFA1 protein affects the susceptibility to the compound (PMID 16217747)
- PPARGC1A affects the reaction [the compound results in decreased expression of NFE2L1 protein] (PMID 26781513)
- PPARGC1A affects the reaction [the compound results in increased expression of NFE2L1 protein] (PMID 26781513)
- chrysin inhibits the reaction [NFE2L2 protein results in decreased susceptibility to the compound] (PMID 23994249)
- [the compound co-treated with Resveratrol] results in decreased expression of NFE2L2 protein (PMID 26969377)
- NFE2L2 mRNA results in decreased susceptibility to the compound (PMID 26708503)
- NFE2L2 protein affects the uptake of the compound (PMID 39427782)
- NFE2L2 protein results in decreased susceptibility to the compound (PMID 23994249)
- 1'-acetoxychavicol acetate inhibits the reaction [the compound results in increased activity of NFKB1 protein] (PMID 15905586)
- [the compound co-treated with cordycepin] results in decreased expression of NFKB1 protein (PMID 35186504)
- [the compound co-treated with Resveratrol] results in decreased expression of NFKB1 mRNA (PMID 26969377)
- the compound results in increased activity of [NFKB1 protein binds to RELA protein] (PMID 15555623)
- NFKB1 protein affects the reaction [the compound results in increased expression of TP53 protein] (PMID 17912235)
- NFKB1 protein affects the reaction [the compound results in increased expression of VEGFA protein] (PMID 17912235)
- NFKB1 protein affects the susceptibility to the compound (PMID 17912235)
- [NFKB1 protein binds to RELA protein] which affects the susceptibility to the compound (PMID 16322301)
- Simvastatin promotes the reaction [the compound results in increased localization of and results in increased activity of NFKB1 protein] (PMID 18463201)
- Simvastatin promotes the reaction [the compound results in increased localization of NFKB1 protein] (PMID 18463201)
- Sirolimus inhibits the reaction [the compound results in increased activity of NFKB1 protein] (PMID 15571967)
- TP53 protein affects the reaction [the compound results in increased expression of NFKB1 protein] (PMID 17912235)
- NFKB2 protein affects the susceptibility to the compound (PMID 17890907)
- the compound inhibits the reaction [TNF protein results in increased expression of NFKBIA mRNA] (PMID 15899819)
- the compound results in increased degradation of and results in decreased expression of NFKBIA protein (PMID 15571967)

Compound: Doxorubicin (MeSH D004317)
